Organisms with evidence: Saccharomyces cerevisiae, Bacillus subtilis subsp. subtilis str. 168, Arabidopsis thaliana
Source: MetaCyc

Steps:
1. thiamine + ATP => H+ + thiamine diphosphate + AMP (EC 2.7.6.2)
   enzyme: thiamine pyrophosphokinase, gene not recorded
   enzyme: thiamine pyrophosphokinase [Saccharomyces cerevisiae], encoded by THI80 (YOR143C)
   enzyme: thiamine pyrophosphokinase [Bacillus subtilis], encoded by thiN (BSU15800)
   enzyme: thiamine pyrophosphokinase [Arabidopsis thaliana], encoded by TPK2 (At2g44750), TPK1 (At1g02880)
   enzyme: thiamine diphosphokinase, encoded by thiN

Genes (4): THI80, thiN, TPK2, TPK1

This is the pathway thiamine diphosphate salvage III

Identifier: PWY-6898
Synonyms: thiamin salvage III
Pathway class: Thiamine Diphosphate Salvage
Expected taxonomic range: Fungi; Archaea; Bacteria
